Organism: Mus musculus
Source: TRRUST v2
Content: regulatory links found by sentence-based text mining and checked by hand

Targets, direction not stated (1):
- Mmp1a (matrix metallopeptidase 1a (interstitial collagenase)): PMID 12370286

Transcription factor: Zfp410 (zinc finger protein 410)
